Phosphate transport system permease protein pstA (pstA, b3726, UniProt P07654)

Organism: Escherichia coli K-12 MG1655
Location: Cell inner membrane; Multi-pass membrane protein
General function: Involved in transporter activity
Specific function: Part of the binding-protein-dependent transport system for phosphate; probably responsible for the translocation of the substrate across the membrane

Metabolites
Adenosine triphosphate; ADP; Hydrogen ion; Phosphate; Water

Gene Ontology
Component: cell part; membrane
Function: anion transmembrane transporter activity; inorganic anion transmembrane transporter activity; inorganic phosphate transmembrane transporter activity; ion transmembrane transporter activity; phosphate transmembrane transporter activity; substrate-specific transmembrane transporter activity; transmembrane transporter activity; transporter activity
Process: anion transport; establishment of localization; inorganic anion transport; ion transport; phosphate transport; transport

References
PMID 2993631, PMID 9278503, PMID 7686882, PMID 15919996, PMID 11867724, PMID 16738553, PMID 3881386, PMID 1447208